Gnasas1 (MGI:MGI:1861674)
Organism: Mus musculus
Type: Gene Ontology causal activity model

Annotated activities:
- Gnasas1 acts causally upstream of or within genomic imprinting [PMID 20427744]
- Gnasas1 acts causally upstream of or within skin development (results in development of skin) [PMID 20427744]
- Gnasas1 acts causally upstream of or within multicellular organism growth [PMID 20427744]
- Gnasas1 acts causally upstream of or within post-embryonic development [PMID 20427744]
- Gnasas1 acts causally upstream of or within tissue homeostasis (occurs in skin) [PMID 20427744]
- Gnasas1 has protein-containing complex binding [PMID 21172659]